Organism: Streptomycetaceae
Source: RegPrecise 3
Regulator type: Transcription factor
Genomes: Streptomyces coelicolor A3(2) (3 genes); Streptomyces avermitilis MA-4680 (3 genes); Streptomyces griseus subsp. griseus NBRC 13350 (3 genes); Streptomyces scabiei 87.22 (1 genes)
Most common sites: GCATTGGTCCCC-(12)-GAAGTGGACCTT, AGAGTGGCCCAG-(12)-GAAATGGACCAT, GGATTGGTCCCC-(12)-GAAGTGGACCCC, GAATTGACCCAT-(12)-GAAATGAACCAT, AAAGTGGCCCAA-(12)-TAAATGGACCAT, AAAGTGGCCCAG-(12)-CCAATGGACCAT

Regulated gene orthologs, most conserved first:
- pcaC2 (4-carboxymuconolactone decarboxylase domain/alkylhydroperoxidase AhpD family core domain protein): 3 of 4 genomes (SCO4835, SAV_3428, SGR_2707)
- PF00892 (Permeases of the drug/metabolite transporter (DMT) superfamily): 3 of 4 genomes (SCO7394, SAV_7066, SGR_6262)
- pcaC (4-carboxymuconolactone decarboxylase domain/alkylhydroperoxidase AhpD family core domain protein): 3 of 4 genomes (SAV_6257, SGR_5307, SCAB_69301)

Regulog: SCO4836 - Streptomycetaceae
Biological process: Metabolite transport
Regulator family: GntR/MocR
